Dual roles of tryptophan metabolites and polyamines in the progression of CAC
Gut microbial metabolites in inflammation-associated colorectal cancer: mechanisms and therapeutic implications. Yafang Li, et al. Front Microbiol. 2026 May 01;17(NA). PMC13176243, F3

Dual roles of tryptophan metabolites and polyamines in the progression of CAC. (A) Tryptophan metabolites, derived from Escherichia coli, exert protective effects: they activate the aryl hydrocarbon receptor (AhR)/nuclear factor erythroid 2-related factor 2 (Nrf2) signaling axis, upregulate aldehyde dehydrogenase 1 family member A2 (ALDH1A2) and ferroptosis suppressor protein 1 (FSP1) expression, enhance nicotinamide adenine dinucleotide phosphate (NADPH)-dependent reduction of coenzyme Q10 (CoQ10) to its reduced form (CoQ10H2), and inhibit ferroptosis in intestinal epithelial cells; meanwhile, they suppress the NF-κB pathway, reduce production of pro-inflammatory cytokines IL-6 and TNF-α, alleviate colitis, and block the progression from chronic inflammation to CAC. (B) Polyamines, produced by Clostridium and Lactobacillus, promote CAC progression: they induce chromatin remodeling in intestinal epithelial cells, trigger acetylation of the Cluster of Differentiation 44 (CD44) promoter, and upregulate c-Myc-mediated CD44 expression. This process enhances tumor-autonomous malignant phenotypes (including proliferation, stemness, and invasiveness) and remodels the immune microenvironment by recruiting immunosuppressive M2 macrophages, collectively driving the initiation and progression of CAC. Created with Adobe Illustrator

Text mining of the figure suggests these Homo sapiens genes: AHR, ALDH1A2, CD44
